zeta-Carotene (cpd03215) in ModelSEED biochemistry

formula C40H60, charge 0, mass 540.0; SMILES CC(C)=CCC/C(C)=C/CC/C(C)=C/C=C/C(C)=C/C=C/C=C(C)/C=C/C=C(\C)CC/C=C(\C)CCC=C(C)C; InChIKey BIWLELKAFXRPDE-WTXAYMOSSA-N

Synonyms: (6E,10E,12E,14E,16E,18E,20E,22E,26E)-2,6,10,14,19,23,27,31-octamethyldotriaconta-2,6,10,12,14,16,18,20,22,26,30-undecaene; 7,8,7',8'-tetrahydro-psi,psi-carotene; all-trans-zeta-Carotene; all-trans-zeta-carotene

KEGG C05430; MetaCyc CPD1F-98; ChEBI 28068; BiGG zcarote

Formed in:
- Phytofluene <=> 2 H+ + zeta-Carotene (rxn03276, EC 1.14.99.-)
- Phytofluene + A <=> zeta-Carotene + AH2 (rxn11620, EC 1.3.5.5, 1.3.99.28)
- 15-cis-Phytoene + 2 A <=> zeta-Carotene + 2 AH2 (rxn16539, EC 1.3.99.29)
- 15-cis-Phytoene + 2 Acceptor <=> zeta-Carotene + 2 Donor-H2 (rxn22876, EC 1.3.99.29)
- Phytofluene + Acceptor <=> zeta-Carotene + Donor-H2 (rxn24572, EC 1.3.99.-)
- O2 + Phytofluene + Donor-H2 <=> 2 H2O + zeta-Carotene + Acceptor (rxn28385, EC 1.14.99.-)
- Neurosporene + H2 => zeta-Carotene (rxn31452)
- Phytofluene + Sulfur-Acceptors <=> 2 H+ + zeta-Carotene + Donor-H2 (rxn49967)
- 15-cis-Phytoene + 2 Sulfur-Acceptors <=> 4 H+ + zeta-Carotene + 2 Donor-H2 (rxn49969)
Consumed in:
- zeta-Carotene + H2 => Phytofluene (rxn06785, EC 1.14.99.-)
- O2 + zeta-Carotene + AH2 <=> 2 H2O + Neurosporene + A (rxn06790, EC 1.3.5.6, 1.3.99.26)
- zeta-Carotene + A <=> Lycopene + AH2 (rxn06791)
- 2 O2 + zeta-Carotene + 2 AH2 <=> 4 H2O + Lycopene + 2 A (rxn11624)
- zeta-Carotene + 2 A <=> Lycopene + 2 AH2 (rxn16502, EC 1.3.99.26)
- zeta-Carotene + 2 Acceptor <=> Lycopene + 2 Donor-H2 (rxn22877, EC 1.3.99.26)
- zeta-Carotene + Acceptor <=> Neurosporene + Donor-H2 (rxn24570, EC 1.3.99.-)
- O2 + zeta-Carotene + Donor-H2 <=> 2 H2O + Neurosporene + Acceptor (rxn28383, EC 1.14.99.30)
- zeta-Carotene <=> 4 H+ + Lycopene (rxn28801, EC 1.14.99.30)
- zeta-Carotene + Sulfur-Acceptors <=> 2 H+ + Neurosporene + Donor-H2 (rxn49968)
- zeta-Carotene + 2 Sulfur-Acceptors <=> 4 H+ + Lycopene + 2 Donor-H2 (rxn49970)